A glycan

[Properties]
* Mass: 3548.2
* Composition: (Gal)10 (GlcNAc)7 (Man)3

The glycan described above: (Gal)10 (GlcNAc)7 (Man)3
KEGG glycan G03824

[Cross-references]
* CCSD
* GlyTouCan: G59041JR
* JCGGDB: JCGG-STR010486
